Organism: Betula pendula
EC: 1.23.1.-
Specific function: Oxidoreductase involved in lignan biosynthesis (PubMed:11606193). Catalyzes the NADPH-dependent reduction of phenylcoumaran benzylic ethers (PubMed:11606193). Converts dehydrodiconiferyl alcohol (DDC) to isodihydrodehydrodiconiferyl alcohol (IDDDC) (PubMed:11606193).
Domains: NmrA (PF05368)

## Associated metabolites
Lignan

## Gene Ontology
Molecular function: oxidoreductase activity

## References
PMID 11606193, PMID 10550744, PMID 9519865

Protein: Phenylcoumaran benzylic ether reductase Betv6 (gene BETV6, UniProt Q9FUW6, HMDBP13710); also called Minor pollen allergen Bet v 6